Grape Seed Proanthocyanidins (part 2 of 4)
Homo sapiens, Comparative Toxicogenomics Database, MeSH C511402

- [Catechin co-treated with Grape Seed Proanthocyanidins] results in decreased expression of EIF4EBP2 mRNA (PMID 24763279)
- [Catechin co-treated with Grape Seed Proanthocyanidins] results in increased expression of ELK1 mRNA (PMID 24763279)
- [Catechin co-treated with Grape Seed Proanthocyanidins] results in decreased expression of ELOA mRNA (PMID 24763279)
- [Catechin co-treated with Grape Seed Proanthocyanidins] results in decreased expression of ENDOV mRNA (PMID 24763279)
- [Catechin co-treated with Grape Seed Proanthocyanidins] results in increased expression of ENG mRNA (PMID 24763279)
- [Catechin co-treated with Grape Seed Proanthocyanidins] results in decreased expression of EOLA2 mRNA (PMID 24763279)
- [Catechin co-treated with Grape Seed Proanthocyanidins] results in decreased expression of EPHA5 mRNA (PMID 24763279)
- [Catechin co-treated with Grape Seed Proanthocyanidins] results in increased expression of EPHB4 mRNA (PMID 24763279)
- [Catechin co-treated with Grape Seed Proanthocyanidins] results in decreased expression of EPX mRNA (PMID 24763279)
- [Catechin co-treated with Grape Seed Proanthocyanidins] results in decreased expression of ERAP1 mRNA (PMID 24763279)
- [Catechin co-treated with Grape Seed Proanthocyanidins] results in decreased expression of ERV18-1 mRNA (PMID 24763279)
- [Catechin co-treated with Grape Seed Proanthocyanidins] results in decreased expression of ETV1 mRNA (PMID 24763279)
- [Catechin co-treated with Grape Seed Proanthocyanidins] results in increased expression of F8A1 mRNA (PMID 24763279)
- [Catechin co-treated with Grape Seed Proanthocyanidins] results in increased expression of F8A2 mRNA (PMID 24763279)
- [Catechin co-treated with Grape Seed Proanthocyanidins] results in decreased expression of FAM120A2P mRNA (PMID 24763279)
- [Catechin co-treated with Grape Seed Proanthocyanidins] results in increased expression of FAM131A mRNA (PMID 24763279)
- [Catechin co-treated with Grape Seed Proanthocyanidins] results in decreased expression of FAM181A-AS1 mRNA (PMID 24763279)
- [Catechin co-treated with Grape Seed Proanthocyanidins] results in decreased expression of FAM193B mRNA (PMID 24763279)
- [Catechin co-treated with Grape Seed Proanthocyanidins] results in decreased expression of FAM238A mRNA (PMID 24763279)
- [Catechin co-treated with Grape Seed Proanthocyanidins] results in decreased expression of FAM43B mRNA (PMID 24763279)
- [Catechin co-treated with Grape Seed Proanthocyanidins] results in decreased expression of FAM72D mRNA (PMID 24763279)
- [Catechin co-treated with Grape Seed Proanthocyanidins] results in increased expression of FAM83H mRNA (PMID 24763279)
- [Catechin co-treated with Grape Seed Proanthocyanidins] results in increased expression of FBXL16 mRNA (PMID 24763279)
- [Catechin co-treated with Grape Seed Proanthocyanidins] results in increased expression of FBXO27 mRNA (PMID 24763279)
- [Catechin co-treated with Grape Seed Proanthocyanidins] results in increased expression of FBXO28 mRNA (PMID 24763279)
- [Catechin co-treated with Grape Seed Proanthocyanidins] results in increased expression of FCN3 mRNA (PMID 24763279)
- [Catechin co-treated with Grape Seed Proanthocyanidins] results in decreased expression of FERMT3 mRNA (PMID 24763279)
- [Catechin co-treated with Grape Seed Proanthocyanidins] results in increased expression of FGFR4 mRNA (PMID 24763279)
- [Catechin co-treated with Grape Seed Proanthocyanidins] results in decreased expression of FLRT2 mRNA (PMID 24763279)
- [Catechin co-treated with Grape Seed Proanthocyanidins] results in increased expression of FMN1 mRNA (PMID 24763279)
- [Catechin co-treated with Grape Seed Proanthocyanidins] results in decreased expression of FMO5 mRNA (PMID 24763279)
- Grape Seed Proanthocyanidins inhibits the reaction [HMGB1 protein results in increased expression of FN1 protein] (PMID 31874164)
- Grape Seed Proanthocyanidins inhibits the reaction [TGFB1 protein results in increased expression of FN1 mRNA] (PMID 31874164)
- Grape Seed Proanthocyanidins inhibits the reaction [TGFB1 protein results in increased expression of FN1 protein] (PMID 31874164)
- [Catechin co-treated with Grape Seed Proanthocyanidins] results in increased expression of FOXF1 mRNA (PMID 24763279)
- [Catechin co-treated with Grape Seed Proanthocyanidins] results in increased expression of FOXO3 mRNA (PMID 24763279)
- [Catechin co-treated with Grape Seed Proanthocyanidins] results in increased expression of FOXP1 mRNA (PMID 24763279)
- [Catechin co-treated with Grape Seed Proanthocyanidins] results in decreased expression of FOXP3 mRNA (PMID 24763279)
- [Catechin co-treated with Grape Seed Proanthocyanidins] results in decreased expression of FRMD5 mRNA (PMID 24763279)
- [Catechin co-treated with Grape Seed Proanthocyanidins] results in increased expression of FSCN2 mRNA (PMID 24763279)
- [Catechin co-treated with Grape Seed Proanthocyanidins] results in decreased expression of FSTL4 mRNA (PMID 24763279)
- [Catechin co-treated with Grape Seed Proanthocyanidins] results in increased expression of FTHL17 mRNA (PMID 24763279)
- [Catechin co-treated with Grape Seed Proanthocyanidins] results in decreased expression of FUCA2 mRNA (PMID 24763279)
- [Catechin co-treated with Grape Seed Proanthocyanidins] results in increased expression of FUNDC1 mRNA (PMID 24763279)
- [Catechin co-treated with Grape Seed Proanthocyanidins] results in decreased expression of FUT3 mRNA (PMID 24763279)
- [Catechin co-treated with Grape Seed Proanthocyanidins] results in decreased expression of FZD5 mRNA (PMID 24763279)
- [Catechin co-treated with Grape Seed Proanthocyanidins] results in decreased expression of GAPT mRNA (PMID 24763279)
- [Catechin co-treated with Grape Seed Proanthocyanidins] results in decreased expression of GATA3-AS1 mRNA (PMID 24763279)
- [Catechin co-treated with Grape Seed Proanthocyanidins] results in decreased expression of GCKR mRNA (PMID 24763279)
- [Catechin co-treated with Grape Seed Proanthocyanidins] results in decreased expression of GCNT7 mRNA (PMID 24763279)
- [Catechin co-treated with Grape Seed Proanthocyanidins] results in decreased expression of GDF3 mRNA (PMID 24763279)
- [Catechin co-treated with Grape Seed Proanthocyanidins] results in decreased expression of GEMIN7 mRNA (PMID 24763279)
- [Catechin co-treated with Grape Seed Proanthocyanidins] results in decreased expression of GFOD1 mRNA (PMID 24763279)
- [Catechin co-treated with Grape Seed Proanthocyanidins] results in increased expression of GFY mRNA (PMID 24763279)
- [Catechin co-treated with Grape Seed Proanthocyanidins] results in increased expression of GGACT mRNA (PMID 24763279)
- [Catechin co-treated with Grape Seed Proanthocyanidins] results in increased expression of GID8 mRNA (PMID 24763279)
- [Catechin co-treated with Grape Seed Proanthocyanidins] results in decreased expression of GIMAP1 mRNA (PMID 24763279)
- [Catechin co-treated with Grape Seed Proanthocyanidins] results in increased expression of GINM1 mRNA (PMID 24763279)
- [Catechin co-treated with Grape Seed Proanthocyanidins] results in increased expression of GJA8 mRNA (PMID 24763279)
- [Catechin co-treated with Grape Seed Proanthocyanidins] results in increased expression of GJC3 mRNA (PMID 24763279)
- [Catechin co-treated with Grape Seed Proanthocyanidins] results in decreased expression of GLDN mRNA (PMID 24763279)
- [Catechin co-treated with Grape Seed Proanthocyanidins] results in increased expression of GLYATL3 mRNA (PMID 24763279)
- [Catechin co-treated with Grape Seed Proanthocyanidins] results in increased expression of GNA13 mRNA (PMID 24763279)
- [Catechin co-treated with Grape Seed Proanthocyanidins] results in increased expression of GNRH2 mRNA (PMID 24763279)
- [Catechin co-treated with Grape Seed Proanthocyanidins] results in increased expression of GOLM2 mRNA (PMID 24763279)
- [Catechin co-treated with Grape Seed Proanthocyanidins] results in decreased expression of GPAA1 mRNA (PMID 24763279)
- [Catechin co-treated with Grape Seed Proanthocyanidins] results in increased expression of GPR101 mRNA (PMID 24763279)
- [Catechin co-treated with Grape Seed Proanthocyanidins] results in increased expression of GPR176 mRNA (PMID 24763279)
- [Catechin co-treated with Grape Seed Proanthocyanidins] results in increased expression of GPR32 mRNA (PMID 24763279)
- [Catechin co-treated with Grape Seed Proanthocyanidins] results in decreased expression of GPR88 mRNA (PMID 24763279)
- [Catechin co-treated with Grape Seed Proanthocyanidins] results in increased expression of GPS2 mRNA (PMID 24763279)
- [Catechin co-treated with Grape Seed Proanthocyanidins] results in increased expression of GRHL3 mRNA (PMID 24763279)
- [Catechin co-treated with Grape Seed Proanthocyanidins] results in increased expression of GRIK4 mRNA (PMID 24763279)
- [Catechin co-treated with Grape Seed Proanthocyanidins] results in decreased expression of GRIN2A mRNA (PMID 24763279)
- [Catechin co-treated with Grape Seed Proanthocyanidins] results in increased expression of GSTM5 mRNA (PMID 24763279)
- [Catechin co-treated with Grape Seed Proanthocyanidins] results in increased expression of GTF2A2 mRNA (PMID 24763279)
- [Catechin co-treated with Grape Seed Proanthocyanidins] results in decreased expression of GTF3C2 mRNA (PMID 24763279)
- [Catechin co-treated with Grape Seed Proanthocyanidins] results in decreased expression of GYS1 mRNA (PMID 24763279)
- [Catechin co-treated with Grape Seed Proanthocyanidins] results in increased expression of H2AC21 mRNA (PMID 24763279)
- [Catechin co-treated with Grape Seed Proanthocyanidins] results in increased expression of H2AC6 mRNA (PMID 24763279)
- [Catechin co-treated with Grape Seed Proanthocyanidins] results in decreased expression of H2ACP1 mRNA (PMID 24763279)
- [Catechin co-treated with Grape Seed Proanthocyanidins] results in increased expression of H2AZ1 mRNA (PMID 24763279)
- [Catechin co-treated with Grape Seed Proanthocyanidins] results in increased expression of H2AZ2 mRNA (PMID 24763279)
- [Catechin co-treated with Grape Seed Proanthocyanidins] results in increased expression of H2BC18 mRNA (PMID 24763279)
- [Catechin co-treated with Grape Seed Proanthocyanidins] results in increased expression of H2BC3 mRNA (PMID 24763279)
- [Catechin co-treated with Grape Seed Proanthocyanidins] results in increased expression of H2BC8 mRNA (PMID 24763279)
- [Catechin co-treated with Grape Seed Proanthocyanidins] results in increased expression of H2BC9 mRNA (PMID 24763279)
- [Catechin co-treated with Grape Seed Proanthocyanidins] results in increased expression of H3C12 mRNA (PMID 24763279)
- [Catechin co-treated with Grape Seed Proanthocyanidins] results in increased expression of H4C15 mRNA (PMID 24763279)
- [Catechin co-treated with Grape Seed Proanthocyanidins] results in increased expression of H4C8 mRNA (PMID 24763279)
- [Catechin co-treated with Grape Seed Proanthocyanidins] results in increased expression of HBP1 mRNA (PMID 24763279)
- [Catechin co-treated with Grape Seed Proanthocyanidins] results in decreased expression of HEPACAM mRNA (PMID 24763279)
- [Catechin co-treated with Grape Seed Proanthocyanidins] results in decreased expression of HEXIM1 mRNA (PMID 24763279)
- [Catechin co-treated with Grape Seed Proanthocyanidins] results in increased expression of HIF1A mRNA (PMID 24763279)
- [Catechin co-treated with Grape Seed Proanthocyanidins] results in increased expression of HIVEP1 mRNA (PMID 24763279)
- [Catechin co-treated with Grape Seed Proanthocyanidins] results in increased expression of HLA-DOA mRNA (PMID 24763279)
- [Catechin co-treated with Grape Seed Proanthocyanidins] results in increased expression of HMGA2 mRNA (PMID 24763279)
- Grape Seed Proanthocyanidins inhibits the reaction [HMGB1 protein results in increased expression of IL1B mRNA] (PMID 31874164)
- Grape Seed Proanthocyanidins inhibits the reaction [HMGB1 protein results in increased expression of IL6 mRNA] (PMID 31874164)
- Grape Seed Proanthocyanidins inhibits the reaction [HMGB1 protein results in increased expression of RELA protein] (PMID 31874164)
- Grape Seed Proanthocyanidins inhibits the reaction [HMGB1 protein results in increased expression of TGFB1 protein] (PMID 31874164)
- Grape Seed Proanthocyanidins inhibits the reaction [HMGB1 protein results in increased expression of TNF mRNA] (PMID 31874164)
- [Catechin co-treated with Grape Seed Proanthocyanidins] results in increased expression of HMGCLL1 mRNA (PMID 24763279)
- [Catechin co-treated with Grape Seed Proanthocyanidins] results in increased expression of HMGCS2 mRNA (PMID 24763279)
- [Catechin co-treated with Grape Seed Proanthocyanidins] results in increased expression of HNRNPH2 mRNA (PMID 24763279)
- [Catechin co-treated with Grape Seed Proanthocyanidins] results in decreased expression of HOOK2 mRNA (PMID 24763279)
- [Catechin co-treated with Grape Seed Proanthocyanidins] results in increased expression of HOPX mRNA (PMID 24763279)
- [Catechin co-treated with Grape Seed Proanthocyanidins] results in decreased expression of HOXB2 mRNA (PMID 24763279)
- [Catechin co-treated with Grape Seed Proanthocyanidins] results in decreased expression of HOXC10 mRNA (PMID 24763279)
- [Catechin co-treated with Grape Seed Proanthocyanidins] results in increased expression of HOXC11 mRNA (PMID 24763279)
- [Catechin co-treated with Grape Seed Proanthocyanidins] results in increased expression of HOXD9 mRNA (PMID 24763279)
- [Catechin co-treated with Grape Seed Proanthocyanidins] results in increased expression of HS3ST3B1 mRNA (PMID 24763279)
- [Catechin co-treated with Grape Seed Proanthocyanidins] results in increased expression of HS6ST3 mRNA (PMID 24763279)
- Grape Seed Proanthocyanidins inhibits the reaction [[Benzo(a)pyrene co-treated with 4-(N-methyl-N-nitrosamino)-1-(3-pyridyl)-1-butanone] results in increased expression of HSD11B2 mRNA] (PMID 20146248)
- [Catechin co-treated with Grape Seed Proanthocyanidins] results in increased expression of IFNLR1 mRNA (PMID 24763279)
- [Catechin co-treated with Grape Seed Proanthocyanidins] results in increased expression of IGBP1 mRNA (PMID 24763279)
- Grape Seed Proanthocyanidins results in increased expression of and results in increased secretion of IGF2R protein (PMID 27289489)
- MIR19B1 inhibits the reaction [Grape Seed Proanthocyanidins results in increased expression of and results in increased secretion of IGF2R protein] (PMID 27289489)
- MIR19B1 inhibits the reaction [Grape Seed Proanthocyanidins results in increased expression of IGF2R mRNA] (PMID 27289489)
- [Catechin co-treated with Grape Seed Proanthocyanidins] results in decreased expression of IGFBP5 mRNA (PMID 24763279)
- [Catechin co-treated with Grape Seed Proanthocyanidins] results in increased expression of IGFBPL1 mRNA (PMID 24763279)
- [Catechin co-treated with Grape Seed Proanthocyanidins] results in increased expression of IGSF1 mRNA (PMID 24763279)
- [Catechin co-treated with Grape Seed Proanthocyanidins] results in increased expression of IL17RA mRNA (PMID 24763279)
- Grape Seed Proanthocyanidins inhibits the reaction [TGFB1 protein results in increased expression of IL1B mRNA] (PMID 31874164)
- [Catechin co-treated with Grape Seed Proanthocyanidins] results in decreased expression of IL2 mRNA (PMID 24763279)
- [Catechin co-treated with Grape Seed Proanthocyanidins] results in decreased expression of IL2RB mRNA (PMID 24763279)
- Grape Seed Proanthocyanidins inhibits the reaction [IL6 protein results in increased expression of MT1X mRNA] (PMID 20471814)
- Grape Seed Proanthocyanidins inhibits the reaction [IL6 protein results in increased expression of MT2A mRNA] (PMID 20471814)
- Grape Seed Proanthocyanidins inhibits the reaction [IL6 protein results in increased expression of SLC39A14 mRNA] (PMID 20471814)
- Grape Seed Proanthocyanidins inhibits the reaction [IL6 protein results in increased expression of SLC39A1 mRNA] (PMID 20471814)
- Grape Seed Proanthocyanidins inhibits the reaction [TGFB1 protein results in increased expression of IL6 mRNA] (PMID 31874164)
- [Catechin co-treated with Grape Seed Proanthocyanidins] results in increased expression of ING3 mRNA (PMID 24763279)
- [Catechin co-treated with Grape Seed Proanthocyanidins] results in increased expression of INPP5F mRNA (PMID 24763279)
- [Catechin co-treated with Grape Seed Proanthocyanidins] results in decreased expression of INTS1 mRNA (PMID 24763279)
- [Catechin co-treated with Grape Seed Proanthocyanidins] results in increased expression of INTS5 mRNA (PMID 24763279)
- [Catechin co-treated with Grape Seed Proanthocyanidins] results in decreased expression of IP6K2 mRNA (PMID 24763279)
- [Catechin co-treated with Grape Seed Proanthocyanidins] results in increased expression of IRS4 mRNA (PMID 24763279)
- [Catechin co-treated with Grape Seed Proanthocyanidins] results in increased expression of ITGA6 mRNA (PMID 24763279)
- [Catechin co-treated with Grape Seed Proanthocyanidins] results in decreased expression of ITPA mRNA (PMID 24763279)
- [Catechin co-treated with Grape Seed Proanthocyanidins] results in increased expression of IVNS1ABP mRNA (PMID 24763279)
- [Catechin co-treated with Grape Seed Proanthocyanidins] results in increased expression of JAZF1 mRNA (PMID 24763279)
- [Catechin co-treated with Grape Seed Proanthocyanidins] results in increased expression of JDP2 mRNA (PMID 24763279)
- [Catechin co-treated with Grape Seed Proanthocyanidins] results in decreased expression of JOSD1 mRNA (PMID 24763279)
- [Catechin co-treated with Grape Seed Proanthocyanidins] results in increased expression of KATNIP mRNA (PMID 24763279)
- [Catechin co-treated with Grape Seed Proanthocyanidins] results in decreased expression of KCNC2 mRNA (PMID 24763279)
- [Catechin co-treated with Grape Seed Proanthocyanidins] results in decreased expression of KCNJ6 mRNA (PMID 24763279)
- [Catechin co-treated with Grape Seed Proanthocyanidins] results in decreased expression of KCNS3 mRNA (PMID 24763279)
- [Catechin co-treated with Grape Seed Proanthocyanidins] results in decreased expression of KCNT1 mRNA (PMID 24763279)
- [Catechin co-treated with Grape Seed Proanthocyanidins] results in increased expression of KCNT2 mRNA (PMID 24763279)
- [Catechin co-treated with Grape Seed Proanthocyanidins] results in increased expression of KCTD5 mRNA (PMID 24763279)
- [Catechin co-treated with Grape Seed Proanthocyanidins] results in decreased expression of KDM5C mRNA (PMID 24763279)
- [Catechin co-treated with Grape Seed Proanthocyanidins] results in increased expression of KIDINS220 mRNA (PMID 24763279)
- [Catechin co-treated with Grape Seed Proanthocyanidins] results in decreased expression of KIT mRNA (PMID 24763279)
- [Catechin co-treated with Grape Seed Proanthocyanidins] results in increased expression of KLF5 mRNA (PMID 24763279)
- [Catechin co-treated with Grape Seed Proanthocyanidins] results in increased expression of KLHL8 mRNA (PMID 24763279)
- [Catechin co-treated with Grape Seed Proanthocyanidins] results in increased expression of KLK2 mRNA (PMID 24763279)
- [Catechin co-treated with Grape Seed Proanthocyanidins] results in decreased expression of KNTC1 mRNA (PMID 24763279)
- [Catechin co-treated with Grape Seed Proanthocyanidins] results in decreased expression of KPNA2 mRNA (PMID 24763279)
- [Catechin co-treated with Grape Seed Proanthocyanidins] results in decreased expression of KRABD3 mRNA (PMID 24763279)
- [Catechin co-treated with Grape Seed Proanthocyanidins] results in increased expression of KRTAP10-5 mRNA (PMID 24763279)
- [Catechin co-treated with Grape Seed Proanthocyanidins] results in increased expression of KRTAP12-2 mRNA (PMID 24763279)
- [Catechin co-treated with Grape Seed Proanthocyanidins] results in decreased expression of KRTAP13-2 mRNA (PMID 24763279)
- [Catechin co-treated with Grape Seed Proanthocyanidins] results in decreased expression of KRTAP19-4 mRNA (PMID 24763279)
- [Catechin co-treated with Grape Seed Proanthocyanidins] results in decreased expression of KRTAP9-9 mRNA (PMID 24763279)
- [Catechin co-treated with Grape Seed Proanthocyanidins] results in increased expression of KRTCAP2 mRNA (PMID 24763279)
- [Catechin co-treated with Grape Seed Proanthocyanidins] results in decreased expression of LACTB2 mRNA (PMID 24763279)
- [Catechin co-treated with Grape Seed Proanthocyanidins] results in increased expression of LAMA4 mRNA (PMID 24763279)
- [Catechin co-treated with Grape Seed Proanthocyanidins] results in decreased expression of LAMC3 mRNA (PMID 24763279)
- [Catechin co-treated with Grape Seed Proanthocyanidins] results in increased expression of LANCL3 mRNA (PMID 24763279)
- [Catechin co-treated with Grape Seed Proanthocyanidins] results in decreased expression of LHX3 mRNA (PMID 24763279)
- [Catechin co-treated with Grape Seed Proanthocyanidins] results in decreased expression of LIG1 mRNA (PMID 24763279)
- [Catechin co-treated with Grape Seed Proanthocyanidins] results in decreased expression of LILRB1 mRNA (PMID 24763279)
- [Catechin co-treated with Grape Seed Proanthocyanidins] results in increased expression of LIN37 mRNA (PMID 24763279)
- [Catechin co-treated with Grape Seed Proanthocyanidins] results in decreased expression of LINC00265 mRNA (PMID 24763279)
- [Catechin co-treated with Grape Seed Proanthocyanidins] results in decreased expression of LINC00324 mRNA (PMID 24763279)
- [Catechin co-treated with Grape Seed Proanthocyanidins] results in decreased expression of LINC00596 mRNA (PMID 24763279)
- [Catechin co-treated with Grape Seed Proanthocyanidins] results in decreased expression of LINC00700 mRNA (PMID 24763279)
- [Catechin co-treated with Grape Seed Proanthocyanidins] results in decreased expression of LINC00705 mRNA (PMID 24763279)
- [Catechin co-treated with Grape Seed Proanthocyanidins] results in increased expression of LINC00899 mRNA (PMID 24763279)
- [Catechin co-treated with Grape Seed Proanthocyanidins] results in increased expression of LINC00906 mRNA (PMID 24763279)
- [Catechin co-treated with Grape Seed Proanthocyanidins] results in decreased expression of LINC01002 mRNA (PMID 24763279)
- [Catechin co-treated with Grape Seed Proanthocyanidins] results in decreased expression of LINC01004 mRNA (PMID 24763279)
- [Catechin co-treated with Grape Seed Proanthocyanidins] results in increased expression of LINC01141 mRNA (PMID 24763279)
- [Catechin co-treated with Grape Seed Proanthocyanidins] results in increased expression of LINC01165 mRNA (PMID 24763279)
- [Catechin co-treated with Grape Seed Proanthocyanidins] results in decreased expression of LINC01312 mRNA (PMID 24763279)
- [Catechin co-treated with Grape Seed Proanthocyanidins] results in decreased expression of LINC01551 mRNA (PMID 24763279)
- [Catechin co-treated with Grape Seed Proanthocyanidins] results in increased expression of LINC01554 mRNA (PMID 24763279)
- [Catechin co-treated with Grape Seed Proanthocyanidins] results in decreased expression of LINC01587 mRNA (PMID 24763279)
- [Catechin co-treated with Grape Seed Proanthocyanidins] results in increased expression of LINC02817 mRNA (PMID 24763279)
- [Catechin co-treated with Grape Seed Proanthocyanidins] results in decreased expression of LINC03122 mRNA (PMID 24763279)
- [Catechin co-treated with Grape Seed Proanthocyanidins] results in increased expression of LOXL2 mRNA (PMID 24763279)
- [Catechin co-treated with Grape Seed Proanthocyanidins] results in increased expression of LPCAT4 mRNA (PMID 24763279)
- [Catechin co-treated with Grape Seed Proanthocyanidins] results in decreased expression of LPL mRNA (PMID 24763279)
- [Catechin co-treated with Grape Seed Proanthocyanidins] results in decreased expression of LRRC2 mRNA (PMID 24763279)
- [Catechin co-treated with Grape Seed Proanthocyanidins] results in increased expression of LRRC45 mRNA (PMID 24763279)
- [Catechin co-treated with Grape Seed Proanthocyanidins] results in decreased expression of LRRIQ1 mRNA (PMID 24763279)
- [Catechin co-treated with Grape Seed Proanthocyanidins] results in decreased expression of LRWD1 mRNA (PMID 24763279)
- [Catechin co-treated with Grape Seed Proanthocyanidins] results in increased expression of LSM6 mRNA (PMID 24763279)
- [Catechin co-treated with Grape Seed Proanthocyanidins] results in increased expression of LYRM9 mRNA (PMID 24763279)
- [Catechin co-treated with Grape Seed Proanthocyanidins] results in increased expression of MAB21L4 mRNA (PMID 24763279)
- [Catechin co-treated with Grape Seed Proanthocyanidins] results in decreased expression of MAGEB1 mRNA (PMID 24763279)
- [Catechin co-treated with Grape Seed Proanthocyanidins] results in increased expression of MAGEC3 mRNA (PMID 24763279)
- [Catechin co-treated with Grape Seed Proanthocyanidins] results in increased expression of MAGEL2 mRNA (PMID 24763279)
- [Catechin co-treated with Grape Seed Proanthocyanidins] results in decreased expression of MAN1B1 mRNA (PMID 24763279)
- [Catechin co-treated with Grape Seed Proanthocyanidins] results in decreased expression of MAN2C1 mRNA (PMID 24763279)
- [Catechin co-treated with Grape Seed Proanthocyanidins] results in increased expression of MAP3K20 mRNA (PMID 24763279)
- [Catechin co-treated with Grape Seed Proanthocyanidins] results in increased expression of MAP3K21 mRNA (PMID 24763279)
- [Catechin co-treated with Grape Seed Proanthocyanidins] results in decreased expression of MAP7D1 mRNA (PMID 24763279)
- Grape Seed Proanthocyanidins inhibits the reaction [N-Formylmethionine Leucyl-Phenylalanine results in increased phosphorylation of MAPK1 protein] (PMID 19167369)
- Grape Seed Proanthocyanidins inhibits the reaction [N-Formylmethionine Leucyl-Phenylalanine results in increased phosphorylation of MAPK3 protein] (PMID 19167369)
- [Catechin co-treated with Grape Seed Proanthocyanidins] results in increased expression of MARCHF3 mRNA (PMID 24763279)
